Heart regeneration and regulation of fibrosis enabled by il11a Drer
GO-CAM causal activity model. Organism: Danio rerio.

Activities:
1. activity of il11a [mutant phenotype: PMID 39516197]
   is causally upstream of or within tissue regeneration [mutant phenotype: PMID 39516197]

Gene products: il11a